Pathway figure: RAS signaling pathway
Paper: Treatment of a mutant KRAS lung cancer cell line with polyisoprenylated cysteinyl amide inhibitors activates the MAPK pathway, inhibits cell migration and induces apoptosis. Matthew D. Gregory, et al. PLoS One. 2024;19(10). PMC11495567, F1

Caption: Mediators whose cellular phosphorylation levels have so far been shown to be altered by PCAIs treatment are indicated by pink rectangles and previously developed drugs that target them by white rectangles. Created with BioRender. P indicates phosphorylation. RTK: Receptor tyrosine kinase
